Pathway: 1,6-anhydro-N-acetylmuramate degradation
Organism: Bacillus cereus (strain AH187)

Class: Amino-sugar metabolism

Member: Anhydro-N-acetylmuramic acid kinase, gene anmK (BCAH187_A2561), UniProt B7HRD6, EC 2.7.1.170
  1,6-anhydro-N-acetyl-beta-muramate + ATP + H2O = N-acetyl-D-muramate 6-phosphate + ADP + H(+) [RHEA:24952]
  Evidence for the pathway: by sequence model
